Identification of a functional circRNA-miRNA-mRNA regulatory network in infantile hemangioma by bioinformatics analysis
Identification of a functional circRNA-miRNA-mRNA regulatory network in infantile hemangioma by bioinformatics analysis. Da Gu, et al. Medicine (Baltimore). 2022 Sep 30;101(39):e30791. PMC9524953, F6

The visualization of HIF − 1 signaling pathway (A) and Notch signaling pathway (B) (The URL of KEGG: www.kegg.jp/kegg/kegg1.html). Red indicates that the relative expression level of the gene was increased, and blue indicates that the relative expression level of the gene was decreased. The darker the color, the greater the difference fold. HIF = hypoxia-inducible factors, KEGG = Kyoto encyclopedia of genes and genomes.

Automatic matches of the figure's words to Homo sapiens gene names (unchecked): IFNR, LDHA, STAT3, EIF4E, PDK1, NUMB, NCSTN, VHL, CUL2, EPO, TF, GAL, TERC, GAPDH, ALDOA, HES1, HES5, HEY
